SBML model, repository matthiaskoenig/sbmlutils: RECON1 (UPDATE) (part 2 of 3)

E.coli core DFBA model
Model version: 1
UPDATE submodel
Submodel for dynamically updating the metabolite count. This updates the ode model based on the FBA fluxes.
Description
This is a metabolism model of Homo sapiens in SBML format.
The content of this model has been carefully created in a manual research effort. This file has been exported from the software COBRApy and further processed with the JSBML-based ModelPolisher application.
Copyright © 2016 The Regents of the University of California.
Redistribution and use of any part of this model from BiGG Models knowledge-base, with or without modification, are permitted provided that the following conditions are met:
Redistributions of this SBML file must retain the above copyright notice, this list of conditions and the following disclaimer.
Redistributions in a different form must reproduce the above copyright notice, this list of conditions and the following disclaimer in the documentation and/or other materials provided with the distribution.
For specific licensing terms about this particular model and regulations of commercial use, see this model in BiGG Models knowledge-base.
References When using content from BiGG Models knowledge-base in your research works, please cite
King ZA, Lu JS, Dräger A, Miller PC, Federowicz S, Lerman JA, Ebrahim A, Palsson BO, and Lewis NE. (2015). BiGG Models: A platform for integrating, standardizing, and sharing genome-scale models. Nucl Acids Res. doi:10.1093/nar/gkv1049

35. update_M_5htrp_e: 5-Hydroxy-L-tryptophan => (nothing)
   rate = -pEX_M_5htrp_e
36. update_M_5mthf_e: 5-Methyltetrahydrofolate => (nothing)
   rate = -pEX_M_5mthf_e
37. update_M_5thf_e: Pentaglutamyl folate (THF) => (nothing)
   rate = -pEX_M_5thf_e
38. update_M_6dhf_e: Haxglutamyl folate (DHF) => (nothing)
   rate = -pEX_M_6dhf_e
39. update_M_6htststerone_e: 6 beta hydroxy testosterone => (nothing)
   rate = -pEX_M_6htststerone_e
40. update_M_6thf_e: Hexaglutamyl folate  (THF) => (nothing)
   rate = -pEX_M_6thf_e
41. update_M_7dhf_e: Heptaglutamyl folate (DHF) => (nothing)
   rate = -pEX_M_7dhf_e
42. update_M_7thf_e: Heptaglutamyl folate (THF) => (nothing)
   rate = -pEX_M_7thf_e
43. update_M_9_cis_retfa_e: Fatty acid 9-cis-retinol => (nothing)
   rate = -pEX_M_9_cis_retfa_e
44. update_clpnd_e: Clupanodonic acid => (nothing)
   rate = -pEX_clpnd_e
45. update_cysi__L_e: L Cystine C6H12N2O4S2 => (nothing)
   rate = -pEX_cysi__L_e
46. update_Rtotal2_e: R total 2 position => (nothing)
   rate = -pEX_Rtotal2_e
47. update_Rtotal3_e: R total 3 position => (nothing)
   rate = -pEX_Rtotal3_e
48. update_Rtotal_e: Rtotal c => (nothing)
   rate = -pEX_Rtotal_e
49. update_Tyr_ggn_e: Tyr-194 of apo-glycogenin protein (primer for glycogen synthesis) => (nothing)
   rate = -pEX_Tyr_ggn_e
50. update_abt_e: L Arabinitol C5H12O5 => (nothing)
   rate = -pEX_abt_e
51. update_ac_e: Acetate => (nothing)
   rate = -pEX_ac_e
52. update_acac_e: Acetoacetate => (nothing)
   rate = -pEX_acac_e
53. update_acald_e: Acetaldehyde => (nothing)
   rate = -pEX_acald_e
54. update_acetone_e: Acetone => (nothing)
   rate = -pEX_acetone_e
55. update_acgalfucgalacgalfuc12gal14acglcgalgluside_hs_e: Type IIIA glycolipid => (nothing)
   rate = -pEX_acgalfucgalacgalfuc12gal14acglcgalgluside_hs_e
56. update_acgalfucgalacgalfucgalacglcgal14acglcgalgluside_hs_e: Type IIIAb => (nothing)
   rate = -pEX_acgalfucgalacgalfucgalacglcgal14acglcgalgluside_hs_e
57. update_acgam_e: N-Acetyl-D-glucosamine => (nothing)
   rate = -pEX_acgam_e
58. update_ach_e: Acetylcholine => (nothing)
   rate = -pEX_ach_e
59. update_acn13acngalgbside_hs_e: Sialyl (1,3) sialyl (2,6) galactosylgloboside (homo sapiens) => (nothing)
   rate = -pEX_acn13acngalgbside_hs_e
60. update_acn23acngalgbside_hs_e: Sialyl (2,3) sialyl (2,6) galactosylgloboside (homo sapiens) => (nothing)
   rate = -pEX_acn23acngalgbside_hs_e
61. update_acnacngal14acglcgalgluside_hs_e: 3',8'-LD1 => (nothing)
   rate = -pEX_acnacngal14acglcgalgluside_hs_e
62. update_acnacngalgbside_hs_e: Disialyl galactosylgloboside (homo sapiens) => (nothing)
   rate = -pEX_acnacngalgbside_hs_e
63. update_acngalacglcgal14acglcgalgluside_hs_e: VI3NeuAc-nLc6Cer => (nothing)
   rate = -pEX_acngalacglcgal14acglcgalgluside_hs_e
64. update_ade_e: Adenine => (nothing)
   rate = -pEX_ade_e
65. update_adn_e: Adenosine => (nothing)
   rate = -pEX_adn_e
66. update_adp_e: ADP C10H12N5O10P2 => (nothing)
   rate = -pEX_adp_e
67. update_adprbp_e: ADPribose 2'-phosphate => (nothing)
   rate = -pEX_adprbp_e
68. update_adprib_e: ADPribose C15H21N5O14P2 => (nothing)
   rate = -pEX_adprib_e
69. update_adrn_e: Adrenic acid => (nothing)
   rate = -pEX_adrn_e
70. update_adrnl_e: Adrenaline => (nothing)
   rate = -pEX_adrnl_e
71. update_aflatoxin_e: Aflatoxin c => (nothing)
   rate = -pEX_aflatoxin_e
72. update_ahandrostanglc_e: Etiocholan-3alpha-ol-17-one 3-glucuronide => (nothing)
   rate = -pEX_ahandrostanglc_e
73. update_ak2lgchol_hs_e: 1-alkyl 2-lysoglycerol 3-phosphocholine => (nothing)
   rate = -pEX_ak2lgchol_hs_e
74. update_akg_e: 2-Oxoglutarate => (nothing)
   rate = -pEX_akg_e
75. update_ala_B_e: Beta-Alanine => (nothing)
   rate = -pEX_ala_B_e
76. update_ala__D_e: D-Alanine => (nothing)
   rate = -pEX_ala__D_e
77. update_ala__L_e: L-Alanine => (nothing)
   rate = -pEX_ala__L_e
78. update_aldstrn_e: Aldstrn c => (nothing)
   rate = -pEX_aldstrn_e
79. update_amp_e: AMP C10H12N5O7P => (nothing)
   rate = -pEX_amp_e
80. update_andrstrn_e: Andrstrn c => (nothing)
   rate = -pEX_andrstrn_e
81. update_andrstrnglc_e: Androsterone glucuronide => (nothing)
   rate = -pEX_andrstrnglc_e
82. update_antipyrene_e: Antipyrene c => (nothing)
   rate = -pEX_antipyrene_e
83. update_apnnox_e: Alpha-Pinene-oxide => (nothing)
   rate = -pEX_apnnox_e
84. update_appnn_e: (+)-alpha-Pinene => (nothing)
   rate = -pEX_appnn_e
85. update_aprgstrn_e: 20alpha-Hydroxyprogesterone => (nothing)
   rate = -pEX_aprgstrn_e
86. update_aqcobal_e: Aquacob(III)alamin => (nothing)
   rate = -pEX_aqcobal_e
87. update_arab__L_e: L-Arabinose => (nothing)
   rate = -pEX_arab__L_e
88. update_arach_e: Arachidic acid => (nothing)
   rate = -pEX_arach_e
89. update_arachd_e: Arachidonic acid => (nothing)
   rate = -pEX_arachd_e
90. update_arg__L_e: L-Arginine => (nothing)
   rate = -pEX_arg__L_e
91. update_ascb__L_e: L-Ascorbate => (nothing)
   rate = -pEX_ascb__L_e
92. update_asn__L_e: L-Asparagine => (nothing)
   rate = -pEX_asn__L_e
93. update_asp__D_e: D-Aspartate => (nothing)
   rate = -pEX_asp__D_e
94. update_asp__L_e: L-Aspartate => (nothing)
   rate = -pEX_asp__L_e
95. update_atp_e: ATP C10H12N5O13P3 => (nothing)
   rate = -pEX_atp_e
96. update_avite1_e: Alpha-Tocopherol => (nothing)
   rate = -pEX_avite1_e
97. update_avite2_e: Alpha-Tocotrienol => (nothing)
   rate = -pEX_avite2_e
98. update_bhb_e: (R)-3-Hydroxybutanoate => (nothing)
   rate = -pEX_bhb_e
99. update_bildglcur_e: Bilirubin beta-diglucuronide => (nothing)
   rate = -pEX_bildglcur_e
100. update_bilglcur_e: Bilirubin monoglucuronide => (nothing)
   rate = -pEX_bilglcur_e
101. update_bilirub_e: Bilirubin cytosol => (nothing)
   rate = -pEX_bilirub_e
102. update_biocyt_e: Biocyt c => (nothing)
   rate = -pEX_biocyt_e
103. update_btn_e: Biotin => (nothing)
   rate = -pEX_btn_e
104. update_but_e: Butyrate (n-C4:0) => (nothing)
   rate = -pEX_but_e
105. update_bvite_e: Beta-Tocopherol => (nothing)
   rate = -pEX_bvite_e
106. update_bz_e: Benzoate => (nothing)
   rate = -pEX_bz_e
107. update_ca2_e: Calcium => (nothing)
   rate = -pEX_ca2_e
108. update_camp_e: CAMP C10H11N5O6P => (nothing)
   rate = -pEX_camp_e
109. update_caro_e: Beta-Carotene => (nothing)
   rate = -pEX_caro_e
110. update_carveol_e: (-)-trans-carveol => (nothing)
   rate = -pEX_carveol_e
111. update_cca_d3_e: Calcitroic acid (D3) => (nothing)
   rate = -pEX_cca_d3_e
112. update_cgly_e: Cys Gly C5H10N2O3S => (nothing)
   rate = -pEX_cgly_e
113. update_chol_e: Choline C5H14NO => (nothing)
   rate = -pEX_chol_e
114. update_cholate_e: Cholate c => (nothing)
   rate = -pEX_cholate_e
115. update_chsterol_e: Chsterol c => (nothing)
   rate = -pEX_chsterol_e
116. update_chtn_e: Chtn c => (nothing)
   rate = -pEX_chtn_e
117. update_cit_e: Citrate => (nothing)
   rate = -pEX_cit_e
118. update_cl_e: Chloride => (nothing)
   rate = -pEX_cl_e
119. update_cmp_e: CMP C9H12N3O8P => (nothing)
   rate = -pEX_cmp_e
120. update_co2_e: CO2 CO2 => (nothing)
   rate = -pEX_co2_e
121. update_co_e: Carbon monoxide => (nothing)
   rate = -pEX_co_e
122. update_coumarin_e: Coumarin; 2H-1-Benzopyran-2-one => (nothing)
   rate = -pEX_coumarin_e
123. update_creat_e: Creatine cytosol => (nothing)
   rate = -pEX_creat_e
124. update_crmp_hs_e: Ceramide 1-phosphate => (nothing)
   rate = -pEX_crmp_hs_e
125. update_crn_e: L-Carnitine => (nothing)
   rate = -pEX_crn_e
126. update_crvnc_e: Cervonic acid, C22:6 n-3 => (nothing)
   rate = -pEX_crvnc_e
127. update_csn_e: Cytosine => (nothing)
   rate = -pEX_csn_e
128. update_cspg_a_e: Chondroitin sulfate A (GalNAc4S-GlcA) proteoglycan => (nothing)
   rate = -pEX_cspg_a_e
129. update_cspg_b_e: Chondroitin sulfate B / dermatan sulfate (IdoA2S-GalNAc4S) proteoglycan => (nothing)
   rate = -pEX_cspg_b_e
130. update_cspg_c_e: Chondroitin sulfate C (GalNAc6S-GlcA) proteoglycan => (nothing)
   rate = -pEX_cspg_c_e
131. update_cspg_d_e: Chondroitin sulfate D (GlcNAc6S-GlcA2S) proteoglycan => (nothing)
   rate = -pEX_cspg_d_e
132. update_cspg_e_e: Chondroitin sulfate E (GalNAc4,6diS-GlcA) proteoglycan => (nothing)
   rate = -pEX_cspg_e_e
133. update_cyan_e: Hydrogen cyanide => (nothing)
   rate = -pEX_cyan_e
134. update_cys__L_e: L-Cysteine => (nothing)
   rate = -pEX_cys__L_e
135. update_cytd_e: Cytidine => (nothing)
   rate = -pEX_cytd_e
136. update_dad_2_e: Deoxyadenosine => (nothing)
   rate = -pEX_dad_2_e
137. update_dad_5_e: 5'-Deoxyadenosine => (nothing)
   rate = -pEX_dad_5_e
138. update_dag_hs_e: Diacylglycerol (homo sapiens) => (nothing)
   rate = -pEX_dag_hs_e
139. update_dcsptn1_e: Docosa-4,7,10,13,16-pentaenoic acid (n-6) => (nothing)
   rate = -pEX_dcsptn1_e
140. update_dcyt_e: Deoxycytidine => (nothing)
   rate = -pEX_dcyt_e
141. update_debrisoquine_e: Debrisoquine c => (nothing)
   rate = -pEX_debrisoquine_e
142. update_dgchol_e: Chenodeoxyglycocholate => (nothing)
   rate = -pEX_dgchol_e
143. update_dgsn_e: Deoxyguanosine => (nothing)
   rate = -pEX_dgsn_e
144. update_dhdascb_e: Dehydroascorbate => (nothing)
   rate = -pEX_dhdascb_e
145. update_dheas_e: Dehydroepiandrosterone sulfate => (nothing)
   rate = -pEX_dheas_e
146. update_dhf_e: 7,8-Dihydrofolate => (nothing)
   rate = -pEX_dhf_e
147. update_digalsgalside_hs_e: Digalactosylceramidesulfate => (nothing)
   rate = -pEX_digalsgalside_hs_e
148. update_din_e: Deoxyinosine => (nothing)
   rate = -pEX_din_e
149. update_dlnlcg_e: Dihomo-gamma-linolenic acid (n-6) => (nothing)
   rate = -pEX_dlnlcg_e
150. update_dmantipyrine_e: Dmantipyrine c => (nothing)
   rate = -pEX_dmantipyrine_e
151. update_dmhptcrn_e: 2,6 dimethylheptanoyl carnitine => (nothing)
   rate = -pEX_dmhptcrn_e
152. update_dopa_e: Dopamine => (nothing)
   rate = -pEX_dopa_e
153. update_dopasf_e: Dopamine 3-O-sulfate => (nothing)
   rate = -pEX_dopasf_e
154. update_drib_e: Deoxyribose C5H10O4 => (nothing)
   rate = -pEX_drib_e
155. update_duri_e: Deoxyuridine => (nothing)
   rate = -pEX_duri_e
156. update_eaflatoxin_e: 8,9 epxoy aflatoxin B1 => (nothing)
   rate = -pEX_eaflatoxin_e
157. update_ebastine_e: Ebastine c => (nothing)
   rate = -pEX_ebastine_e
158. update_ebastineoh_e: Hydroxylated ebastine => (nothing)
   rate = -pEX_ebastineoh_e
159. update_eicostet_e: Eicosatetranoic acid => (nothing)
   rate = -pEX_eicostet_e
160. update_elaid_e: Elaidic acid => (nothing)
   rate = -pEX_elaid_e
161. update_estradiolglc_e: 17beta-estradiol 3-glucosiduronic acid => (nothing)
   rate = -pEX_estradiolglc_e
162. update_estriolglc_e: 16-Glucuronide-estriol => (nothing)
   rate = -pEX_estriolglc_e
163. update_estroneglc_e: Estrone 3-glucosiduronic acid => (nothing)
   rate = -pEX_estroneglc_e
164. update_estrones_e: Estrone 3-sulfate => (nothing)
   rate = -pEX_estrones_e
165. update_etoh_e: Ethanol => (nothing)
   rate = -pEX_etoh_e
166. update_fe2_e: Fe2+ mitochondria => (nothing)
   rate = -pEX_fe2_e
167. update_fe3_e: Iron (Fe3+) => (nothing)
   rate = -pEX_fe3_e
168. update_fol_e: Folate => (nothing)
   rate = -pEX_fol_e
169. update_for_e: Formate => (nothing)
   rate = -pEX_for_e
170. update_fru_e: D-Fructose => (nothing)
   rate = -pEX_fru_e
171. update_fuc13galacglcgal14acglcgalgluside_hs_e: III3Fuc-nLc6Cer => (nothing)
   rate = -pEX_fuc13galacglcgal14acglcgalgluside_hs_e
172. update_fuc14galacglcgalgluside_hs_e: Lea glycolipid => (nothing)
   rate = -pEX_fuc14galacglcgalgluside_hs_e
173. update_fuc__L_e: L-Fucose => (nothing)
   rate = -pEX_fuc__L_e
174. update_fucacgalfucgalacglcgalgluside_hs_e: (Gal)2 (GalNAc)1 (Glc)1 (GlcNAc)1 (LFuc)2 (Cer)1 => (nothing)
   rate = -pEX_fucacgalfucgalacglcgalgluside_hs_e
175. update_fucacngal14acglcgalgluside_hs_e: IV3-a-NeuAc,III3-a-Fuc-nLc4Cer => (nothing)
   rate = -pEX_fucacngal14acglcgalgluside_hs_e
176. update_fucacngalacglcgalgluside_hs_e: IV3-a-Neu5Ac,III4-a-Fuc-Lc4Cer => (nothing)
   rate = -pEX_fucacngalacglcgalgluside_hs_e
177. update_fucfuc12gal14acglcgalgluside_hs_e: Ley glycolipid => (nothing)
   rate = -pEX_fucfuc12gal14acglcgalgluside_hs_e
178. update_fucfuc132galacglcgal14acglcgalgluside_hs_e: V3Fuc,III3Fuc-nLc6Cer => (nothing)
   rate = -pEX_fucfuc132galacglcgal14acglcgalgluside_hs_e
179. update_fucfucfucgalacglc13galacglcgal14acglcgalgluside_hs_e: (Gal)4 (Glc)1 (GlcNAc)3 (LFuc)3 (Cer)1 => (nothing)
   rate = -pEX_fucfucfucgalacglc13galacglcgal14acglcgalgluside_hs_e
180. update_fucfucfucgalacglcgal14acglcgalgluside_hs_e: (Gal)3 (Glc)1 (GlcNAc)2 (LFuc)3 (Cer)1 => (nothing)
   rate = -pEX_fucfucfucgalacglcgal14acglcgalgluside_hs_e
181. update_fucfucgalacglcgalgluside_hs_e: Leb glycolipid => (nothing)
   rate = -pEX_fucfucgalacglcgalgluside_hs_e
182. update_fucgal14acglcgalgluside_hs_e: Lacto-N-fucopentaosyl III ceramide => (nothing)
   rate = -pEX_fucgal14acglcgalgluside_hs_e
183. update_fucgalfucgalacglcgalgluside_hs_e: (Gal)3 (Glc)1 (GlcNAc)1 (LFuc)2 (Cer)1 => (nothing)
   rate = -pEX_fucgalfucgalacglcgalgluside_hs_e
184. update_fucgalgbside_hs_e: Fucosyl galactosylgloboside (homo sapiens) => (nothing)
   rate = -pEX_fucgalgbside_hs_e
185. update_gal_e: D-Galactose => (nothing)
   rate = -pEX_gal_e
186. update_galacglcgalgbside_hs_e: Gal-GlcNAc-Gal globoside (homo sapiens) => (nothing)
   rate = -pEX_galacglcgalgbside_hs_e
187. update_galfuc12gal14acglcgalgluside_hs_e: (Gal)3 (Glc)1 (GlcNAc)1 (LFuc)1 (Cer)1 => (nothing)
   rate = -pEX_galfuc12gal14acglcgalgluside_hs_e
188. update_galfucgalacglcgal14acglcgalgluside_hs_e: (Gal)4 (Glc)1 (GlcNAc)2 (LFuc)1 (Cer)1 => (nothing)
   rate = -pEX_galfucgalacglcgal14acglcgalgluside_hs_e
189. update_galgalfucfucgalacglcgalacglcgal14acglcgalgluside_hs_e: (Gal)6 (Glc)1 (GlcNAc)3 (LFuc)2 (Cer)1 => (nothing)
   rate = -pEX_galgalfucfucgalacglcgalacglcgal14acglcgalgluside_hs_e
190. update_galgalgalthcrm_hs_e: Gal-Gal-Gal-Gal-Gal-Glc-Cer (homo sapiens) => (nothing)
   rate = -pEX_galgalgalthcrm_hs_e
191. update_gam_e: D-Glucosamine => (nothing)
   rate = -pEX_gam_e
192. update_gbside_hs_e: Globoside (homo sapiens) => (nothing)
   rate = -pEX_gbside_hs_e
193. update_gchola_e: Glycocholate => (nothing)
   rate = -pEX_gchola_e
194. update_gd1b2_hs_e: GD1beta (homo sapiens) => (nothing)
   rate = -pEX_gd1b2_hs_e
195. update_gd1c_hs_e: GD1c (homo sapiens) => (nothing)
   rate = -pEX_gd1c_hs_e
196. update_gdchola_e: Glycochenodeoxycholate => (nothing)
   rate = -pEX_gdchola_e
197. update_gdp_e: GDP C10H12N5O11P2 => (nothing)
   rate = -pEX_gdp_e
198. update_glc__D_e: D-Glucose => (nothing)
   rate = -pEX_glc__D_e
199. update_gln__L_e: L-Glutamine => (nothing)
   rate = -pEX_gln__L_e
200. update_glu__L_e: L-Glutamate => (nothing)
   rate = -pEX_glu__L_e
201. update_gluala_e: 5 L Glutamyl L alanine C8H13N2O5 => (nothing)
   rate = -pEX_gluala_e
202. update_gly_e: Glycine => (nothing)
   rate = -pEX_gly_e
203. update_glyb_e: Glycine betaine => (nothing)
   rate = -pEX_glyb_e
204. update_glyc_e: Glycerol => (nothing)
   rate = -pEX_glyc_e
205. update_glyc__S_e: (S)-Glycerate => (nothing)
   rate = -pEX_glyc__S_e
206. update_glygn2_e: Glycogen, structure 2 (glycogenin-1,6-{7[1,4-Glc], 4[1,4-Glc]}) => (nothing)
   rate = -pEX_glygn2_e
207. update_glygn4_e: Glycogen, structure 4 (glycogenin-1,6-{2[1,4-Glc], [1,4-Glc]}) => (nothing)
   rate = -pEX_glygn4_e
208. update_glygn5_e: Glycogen, structure 5 (glycogenin-2[1,4-Glc]) => (nothing)
   rate = -pEX_glygn5_e
209. update_gmp_e: GMP C10H12N5O8P => (nothing)
   rate = -pEX_gmp_e
210. update_gp1c_hs_e: GP1c (homo sapiens) => (nothing)
   rate = -pEX_gp1c_hs_e
211. update_gp1calpha_hs_e: GP1c alpha  (homo sapiens) => (nothing)
   rate = -pEX_gp1calpha_hs_e
212. update_gq1b_hs_e: GQ1b (homo sapiens) => (nothing)
   rate = -pEX_gq1b_hs_e
213. update_gq1balpha_hs_e: GQ1balpha (homo sapiens) => (nothing)
   rate = -pEX_gq1balpha_hs_e
214. update_gsn_e: Guanosine => (nothing)
   rate = -pEX_gsn_e
215. update_gt1a_hs_e: GT1a (homo sapiens) => (nothing)
   rate = -pEX_gt1a_hs_e
216. update_gthox_e: Oxidized glutathione => (nothing)
   rate = -pEX_gthox_e
217. update_gthrd_e: Reduced glutathione => (nothing)
   rate = -pEX_gthrd_e
218. update_gtp_e: GTP C10H12N5O14P3 => (nothing)
   rate = -pEX_gtp_e
219. update_gua_e: Guanine => (nothing)
   rate = -pEX_gua_e
220. update_h2o2_e: Hydrogen peroxide => (nothing)
   rate = -pEX_h2o2_e
221. update_h2o_e: H2O H2O => (nothing)
   rate = -pEX_h2o_e
222. update_h_e: H+ => (nothing)
   rate = -pEX_h_e
223. update_ha_e: Hyaluronan => (nothing)
   rate = -pEX_ha_e
224. update_ha_pre1_e: Hyaluronan biosynthesis, precursor 1 => (nothing)
   rate = -pEX_ha_pre1_e
225. update_hco3_e: Bicarbonate => (nothing)
   rate = -pEX_hco3_e
226. update_hcoumarin_e: Umbelliferone; 7-Hydroxy-2H-1-Benzopyran-2-one => (nothing)
   rate = -pEX_hcoumarin_e
227. update_hdca_e: Hexadecanoate (n-C16:0) => (nothing)
   rate = -pEX_hdca_e
228. update_hdcea_e: Hexadecenoate (n-C16:1) => (nothing)
   rate = -pEX_hdcea_e
229. update_hestratriol_e: 4,17 dihydroxy estradiol => (nothing)
   rate = -pEX_hestratriol_e
230. update_hexc_e: Hexacosanoate  n C260  C26H51O2 => (nothing)
   rate = -pEX_hexc_e
231. update_his__L_e: L-Histidine => (nothing)
   rate = -pEX_his__L_e
232. update_hista_e: Histamine extracellular => (nothing)
   rate = -pEX_hista_e
233. update_hom__L_e: L-Homoserine => (nothing)
   rate = -pEX_hom__L_e
234. update_hpdca_e: Heptadecanoate  C170  C17H33O2 => (nothing)
   rate = -pEX_hpdca_e
235. update_hspg_e: Heparan sulfate proteoglycan => (nothing)
   rate = -pEX_hspg_e
236. update_htaxol_e: Hydroxylated taxol => (nothing)
   rate = -pEX_htaxol_e
237. update_hxan_e: Hypoxanthine => (nothing)
   rate = -pEX_hxan_e
238. update_i_e: I c => (nothing)
   rate = -pEX_i_e
239. update_idp_e: IDP C10H11N4O11P2 => (nothing)
   rate = -pEX_idp_e
240. update_ile__L_e: L-Isoleucine => (nothing)
   rate = -pEX_ile__L_e
241. update_imp_e: IMP C10H11N4O8P => (nothing)
   rate = -pEX_imp_e
242. update_inost_e: Myo-Inositol => (nothing)
   rate = -pEX_inost_e
243. update_ins_e: Inosine => (nothing)
   rate = -pEX_ins_e
244. update_k_e: Potassium => (nothing)
   rate = -pEX_k_e
245. update_ksi_e: Keratan sulfate I => (nothing)
   rate = -pEX_ksi_e
246. update_ksi_deg1_e: Keratan sulfate I, degradation product 1 => (nothing)
   rate = -pEX_ksi_deg1_e
247. update_ksii_core2_e: Keratan sulfate II (core 2-linked) => (nothing)
   rate = -pEX_ksii_core2_e
248. update_ksii_core4_e: Keratan sulfate II (core 4-linked) => (nothing)
   rate = -pEX_ksii_core4_e
249. update_lac__D_e: D-Lactate => (nothing)
   rate = -pEX_lac__D_e
250. update_lac__L_e: L-Lactate => (nothing)
   rate = -pEX_lac__L_e
251. update_lcts_e: Lactose C12H22O11 => (nothing)
   rate = -pEX_lcts_e
252. update_leu__L_e: L-Leucine => (nothing)
   rate = -pEX_leu__L_e
253. update_leuktrC4_e: Leukotriene C4 ER => (nothing)
   rate = -pEX_leuktrC4_e
254. update_lgnc_e: Lignoceric acid => (nothing)
   rate = -pEX_lgnc_e
255. update_limnen_e: Limnen c => (nothing)
   rate = -pEX_limnen_e
256. update_lipoate_e: Lipoate => (nothing)
   rate = -pEX_lipoate_e
257. update_lneldc_e: Linoelaidic acid (all trans C18:2) => (nothing)
   rate = -pEX_lneldc_e
258. update_lnlc_e: Linoleic acid (all cis C18:2) n-6 => (nothing)
   rate = -pEX_lnlc_e
259. update_lnlnca_e: Alpha-Linolenic acid, C18:3, n-3 => (nothing)
   rate = -pEX_lnlnca_e
260. update_lnlncg_e: Gamma-linolenic acid => (nothing)
   rate = -pEX_lnlncg_e
261. update_lpchol_hs_e: Lysophosphatidylcholine (homo sapiens) => (nothing)
   rate = -pEX_lpchol_hs_e
262. update_lys__L_e: L-Lysine => (nothing)
   rate = -pEX_lys__L_e
263. update_mag_hs_e: Monoacylglycerol 2 (homo sapiens) => (nothing)
   rate = -pEX_mag_hs_e
264. update_malt_e: Maltose C12H22O11 => (nothing)
   rate = -pEX_malt_e
265. update_malttr_e: Maltotriose C18H32O16 => (nothing)
   rate = -pEX_malttr_e
266. update_man_e: D-Mannose => (nothing)
   rate = -pEX_man_e
267. update_meoh_e: Methanol => (nothing)
   rate = -pEX_meoh_e
268. update_mepi_e: Metanephrine => (nothing)
   rate = -pEX_mepi_e
269. update_mercplaccys_e: 3-mercaptolactate-cysteine disulfide => (nothing)
   rate = -pEX_mercplaccys_e
270. update_met__L_e: L-Methionine => (nothing)
   rate = -pEX_met__L_e
271. update_mthgxl_e: Methylglyoxal => (nothing)
   rate = -pEX_mthgxl_e
272. update_n2m2nmasn_e: N-Acetyl-beta-D-glucosaminyl-1,2-alpha-D-mannosyl-1,3-(N-acetyl-beta-D-glucosaminyl-1,2-alpha-D-mannosyl-1,6)-(N-acetyl-beta-D-glucosaminyl-1,4)-beta-D-mannosyl-1,4-N-acetyl-beta-D-glucosaminyl-R => (nothing)
   rate = -pEX_n2m2nmasn_e
273. update_na1_e: Sodium => (nothing)
   rate = -pEX_na1_e
274. update_nac_e: Nicotinate => (nothing)
   rate = -pEX_nac_e
275. update_nad_e: Nicotinamide adenine dinucleotide => (nothing)
   rate = -pEX_nad_e
276. update_nadp_e: Nicotinamide adenine dinucleotide phosphate => (nothing)
   rate = -pEX_nadp_e
277. update_ncam_e: Nicotinamide => (nothing)
   rate = -pEX_ncam_e
278. update_nh4_e: Ammonium => (nothing)
   rate = -pEX_nh4_e
279. update_nifedipine_e: Nifedipine c => (nothing)
   rate = -pEX_nifedipine_e
280. update_no_e: Nitric oxide => (nothing)
   rate = -pEX_no_e
281. update_npthl_e: Naphthalene => (nothing)
   rate = -pEX_npthl_e
282. update_nrpphr_e: Norepinephrine => (nothing)
   rate = -pEX_nrpphr_e
283. update_nrpphrsf_e: Sulfate derivative of norepinephrine => (nothing)
   rate = -pEX_nrpphrsf_e
284. update_nrvnc_e: Nervonic acid => (nothing)
   rate = -pEX_nrvnc_e
285. update_o2_e: O2 O2 => (nothing)
   rate = -pEX_o2_e
286. update_o2s_e: Superoxide anion => (nothing)
   rate = -pEX_o2s_e
287. update_oagd3_hs_e: 9-O-Acetylated GD3 (homo sapiens) => (nothing)
   rate = -pEX_oagd3_hs_e
288. update_oagt3_hs_e: 9-O-Acetylated GT3 (homo sapiens) => (nothing)
   rate = -pEX_oagt3_hs_e
289. update_ocdca_e: Octadecanoate (n-C18:0) => (nothing)
   rate = -pEX_ocdca_e
290. update_ocdcea_e: Octadecenoate (n-C18:1) => (nothing)
   rate = -pEX_ocdcea_e
291. update_octa_e: Octanoate (n-C8:0) => (nothing)
   rate = -pEX_octa_e
292. update_oh1_e: Hydroxide ion HO => (nothing)
   rate = -pEX_oh1_e
293. update_omeprazole_e: Omeprazole c => (nothing)
   rate = -pEX_omeprazole_e
294. update_onpthl_e: Naphthalene epoxide => (nothing)
   rate = -pEX_onpthl_e
295. update_orn_e: Ornithine => (nothing)
   rate = -pEX_orn_e
296. update_oxa_e: Oxalate => (nothing)
   rate = -pEX_oxa_e
297. update_paf_hs_e: 1-alkyl 2-acteylglycerol 3-phosphocholine (homo sapiens) => (nothing)
   rate = -pEX_paf_hs_e
298. update_pchol_hs_e: Phosphatidylcholine (homo sapiens) => (nothing)
   rate = -pEX_pchol_hs_e
299. update_pe_hs_e: Phosphatidylethanolamine (homo sapiens) => (nothing)
   rate = -pEX_pe_hs_e
300. update_peplys_e: Peptidyl-L-lysine => (nothing)
   rate = -pEX_peplys_e
301. update_perillyl_e: Perillyl alcohol => (nothing)
   rate = -pEX_perillyl_e
302. update_pglyc_hs_e: Phosphatidylglycerol (homo sapiens) => (nothing)
   rate = -pEX_pglyc_hs_e
303. update_phe__L_e: L-Phenylalanine => (nothing)
   rate = -pEX_phe__L_e
304. update_pheacgln_e: Alpha-N-Phenylacetyl-L-glutamine => (nothing)
   rate = -pEX_pheacgln_e
305. update_pheme_e: Protoheme C34H30FeN4O4 => (nothing)
   rate = -pEX_pheme_e
306. update_phllqne_e: Phylloquinone => (nothing)
   rate = -pEX_phllqne_e
307. update_phyt_e: Phytanic acid => (nothing)
   rate = -pEX_phyt_e
308. update_pi_e: Phosphate => (nothing)
   rate = -pEX_pi_e
309. update_pnto__R_e: (R)-Pantothenate => (nothing)
   rate = -pEX_pnto__R_e
310. update_ppa_e: Propionate (n-C3:0) => (nothing)
   rate = -pEX_ppa_e
311. update_pro__D_e: D-Proline => (nothing)
   rate = -pEX_pro__D_e
312. update_pro__L_e: L-Proline => (nothing)
   rate = -pEX_pro__L_e
313. update_prostgd2_e: Prostaglandin D2 => (nothing)
   rate = -pEX_prostgd2_e
314. update_prostge1_e: Prostaglandin E1 => (nothing)
   rate = -pEX_prostge1_e
315. update_prostge2_e: Prostaglandin E2 => (nothing)
   rate = -pEX_prostge2_e
316. update_prostgf2_e: Prostaglandin F2alpha => (nothing)
   rate = -pEX_prostgf2_e
317. update_ps_hs_e: Phosphatidylserine (homo sapiens) => (nothing)
   rate = -pEX_ps_hs_e
318. update_ptdca_e: Pentadecanoate  C150  C15H29O2 => (nothing)
   rate = -pEX_ptdca_e
319. update_pydam_e: Pyridoxamine => (nothing)
   rate = -pEX_pydam_e
320. update_pydx_e: Pyridoxal => (nothing)
   rate = -pEX_pydx_e
321. update_pydxn_e: Pyridoxine => (nothing)
   rate = -pEX_pydxn_e
322. update_pyr_e: Pyruvate => (nothing)
   rate = -pEX_pyr_e
323. update_rbt_e: Ribitol => (nothing)
   rate = -pEX_rbt_e
324. update_retfa_e: Fatty acid retinol => (nothing)
   rate = -pEX_retfa_e
325. update_retinol_9_cis_e: 9-cis-retinol => (nothing)
   rate = -pEX_retinol_9_cis_e
326. update_retinol_e: All-trans-Retinol => (nothing)
   rate = -pEX_retinol_e
327. update_retinol_cis_11_e: 11-cis-Retinol => (nothing)
   rate = -pEX_retinol_cis_11_e
328. update_retn_e: Retinoate => (nothing)
   rate = -pEX_retn_e